Organism: Homo sapiens (Human)

Member: Nuclear protein localization protein 4 homolog, gene NPLOC4, UniProt Q8TAT6
  Location: Cytoplasm, cytosol. Endoplasmic reticulum. Nucleus
  Function: The ternary complex containing UFD1, VCP and NPLOC4 binds ubiquitinated proteins and is necessary for the export of misfolded proteins from the ER to the cytoplasm, where they are degraded by the proteasome. The NPLOC4-UFD1-VCP complex regulates spindle disassembly at the end of mitosis and is necessary for the formation of a closed nuclear envelope (By similarity). Acts as a negative regulator of type I interferon production via the complex formed with VCP and UFD1, which binds to RIGI and recruits RNF125 to promote ubiquitination and degradation of RIGI (PubMed:26471729).
Member: TNF receptor-associated factor 4, gene TRAF4, UniProt Q9BUZ4, EC 2.3.2.27
  S-ubiquitinyl-[E2 ubiquitin-conjugating enzyme]-L-cysteine + [acceptor protein]-L-lysine = [E2 ubiquitin-conjugating enzyme]-L-cysteine + N(6)-ubiquitinyl-[acceptor protein]-L-lysine. PMID:31076633, PMID:32357935, PMID:33991522
  Location: Cytoplasm. Nucleus. Cytoplasm, perinuclear region. Cell junction, tight junction. Cell membrane; Peripheral membrane protein; Cytoplasmic side. Cytoplasm, cytoskeleton
  Function: Adapter protein with E3 ligase activity that is involved in many diverse biological processes including cell proliferation, migration, differentiation, DNA repair, platelet activation or apoptosis (PubMed:30352854, PubMed:31076633, PubMed:32268273, PubMed:33991522). Promotes EGFR-mediated signaling by facilitating the dimerization of EGFR and downstream AKT activation thereby promoting cell proliferation (PubMed:30352854). Ubiquitinates SMURF2 through 'Lys-48'-linked ubiquitin chain leading to SMURF2 degradation through the proteasome and subsequently osteogenic differentiation (PubMed:31076633). Promotes 'Lys-63'-mediated ubiquitination of CHK1 which in turn activates cell cycle arrest and activation of DNA repair (PubMed:32357935). In addition, promotes an atypical 'Lys-29'-linked ubiquitination at the C-terminal end of IRS1 which is crucial for insulin-like growth factor (IGF) signal transduction (PubMed:33991522). Regulates activation of NF-kappa-B in response to signaling through Toll-like receptors. Required for normal skeleton development, and for normal development of the respiratory tract (By similarity). Required for activation of RPS6KB1 in response to TNF signaling. Modulates TRAF6 functions. Inhibits adipogenic differentiation by activating pyruvate kinase PKM activity and subsequently the beta-catenin signaling pathway (PubMed:32268273).
  Evidence for the pathway: experimental (PMID:31076633, PMID:32357935, PMID:33991522)
Member: Ubiquitin recognition factor in ER-associated degradation protein 1, gene UFD1, UniProt Q92890
  Location: Nucleus. Cytoplasm, cytosol
  Function: Essential component of the ubiquitin-dependent proteolytic pathway which degrades ubiquitin fusion proteins. The ternary complex containing UFD1, VCP and NPLOC4 binds ubiquitinated proteins and is necessary for the export of misfolded proteins from the ER to the cytoplasm, where they are degraded by the proteasome. The NPLOC4-UFD1-VCP complex regulates spindle disassembly at the end of mitosis and is necessary for the formation of a closed nuclear envelope. It may be involved in the development of some ectoderm-derived structures (By similarity). Acts as a negative regulator of type I interferon production via the complex formed with VCP and NPLOC4, which binds to RIGI and recruits RNF125 to promote ubiquitination and degradation of RIGI (PubMed:26471729).
  Evidence for the pathway: by similarity

Pathway: proteasomal ubiquitin-dependent pathway (protein degradation) in Homo sapiens (Human).
